acyl-[acyl-carrier-protein] 6-desaturase
Rhea reaction RHEA:46416

Enzyme classification: EC 1.14.19.26, acyl-[acyl-carrier-protein] 6-desaturase
Equation: hexadecanoyl-[ACP] + 2 reduced [2Fe-2S]-[ferredoxin] + O2 + 2 H(+) = (6Z)-hexadecenoyl-[ACP] + 2 oxidized [2Fe-2S]-[ferredoxin] + 2 H2O
Left side:
- hexadecanoyl-[ACP]: GENERIC:9652; reactive part O-(S-hexadecanoylpantetheine-4'-phosphoryl)-L-serine residue (CHEBI:78483)
- O2 [dioxygen]: CHEBI:15379; formula O2, charge 0; SMILES O=O
- 2 x reduced [2Fe-2S]-[ferredoxin]: GENERIC:10001; reactive part [2Fe-2S](1+) (CHEBI:33738)
- 2 x H(+) [hydron]: CHEBI:15378; formula H, charge 1; SMILES [H+]
Right side:
- (6Z)-hexadecenoyl-[ACP]: GENERIC:11556; reactive part O-(S-6Z-hexadecenoylpantetheine-4'-phosphoryl)-L-serine residue (CHEBI:86110)
- 2 x oxidized [2Fe-2S]-[ferredoxin]: GENERIC:10000; reactive part [2Fe-2S](2+) (CHEBI:33737)
- 2 x H2O [water]: CHEBI:15377; formula H2O, charge 0; SMILES O
Reaction SMILES (left to right): *N[C@@H](COP(=O)([O-])OCC(C)(C)[C@@H](O)C(=O)NCCC(=O)NCCSC(=O)CCCCCCCCCCCCCCC)C(*)=O.S1[Fe]S[Fe+]1.S1[Fe]S[Fe+]1.O=O.[H+].[H+]>>*N[C@@H](COP(=O)([O-])OCC(C)(C)[C@@H](O)C(=O)NCCC(=O)NCCSC(=O)CCCC/C=C\CCCCCCCCC)C(*)=O.S1[Fe+]S[Fe+]1.S1[Fe+]S[Fe+]1.[H]O[H].[H]O[H]
Status: approved, chemically balanced.
Cross-references: MetaCyc RXN-8388; KEGG R11109

Enzymes curated in Swiss-Prot (1 proteins, 1 organisms):
- Thunbergia alata (Black-eyed Susan vine): Acyl-[acyl-carrier-protein] 6-desaturase (Q41510; experimental; PMID:7961667, PMID:9144157)

Literature: PMID:7961667, PMID:9144157
